Ortholog: nicotine dehydrogenase subunit C
KEGG ortholog K19820
Symbol: ndhC
EC: 1.5.99.4

## Reactions catalysed
- Nicotine + Acceptor + H2O <=> (S)-6-Hydroxynicotine + Reduced acceptor (R02860)
- (R)-Nicotine + Acceptor + H2O <=> (R)-6-Hydroxynicotine + Reduced acceptor (R07946)

## Pathways
- Nicotinate and nicotinamide metabolism (map00760)
- Metabolic pathways (map01100)
- Microbial metabolism in diverse environments (map01120)

## Modules
- Nicotine degradation, pyridine pathway, nicotine => 2,6-dihydroxypyridine/succinate semialdehyde (M00810)

## Functional classification
- Enzymes > 1. Oxidoreductases > 1.5  Acting on the CH-NH group of donors > 1.5.99  With unknown physiological acceptors > 1.5.99.4  nicotine 6-hydroxylase

## Cross-references
- GO: 0018535

## References
- Grether-Beck S et al. Structural analysis and molybdenum-dependent expression of the pAO1-encoded nicotine dehydrogenase genes of Arthrobacter nicotinovorans. Mol Microbiol 13:929-36 (1994) PMID:7815950
